Canonical Notch signaling pathway
Targeting Notch3 in Hepatocellular Carcinoma: Molecular Mechanisms and Therapeutic Perspectives. Catia Giovannini, et al. Int J Mol Sci. 2017 Jan;18(1):56. PMC5297691, Figure 1

Canonical Notch signaling pathway. Notch receptors are heterodimeric cell membrane proteins containing a 200-kDa extracellular subunit and a 120-kDa fragment that includes a transmembrane and an intracellular domain. Notch receptors are activated by trans-membrane ligands expressed on the surface of neighboring cells. Upon ligand binding, two proteolytic cleavages occur. The first cleavage takes place 12 amino acids outside the trans-membrane domain by metalloproteinase TACE/ADAM10. The resultant Notch COOH-terminal fragment, called NEXT (Notch extracellular truncation), is required for the second cleavage performed by γ-secretase within the trans-membrane region. This last proteolytical event releases a 65–95 kDa Notch intracellular domain (NICD) from the 120-kDa fragment. NICD molecular weight is highly dependent on the Notch receptor that is cleaved. NICD translocates to the nucleus, interacts with DNA binding proteins and transactivates target genes.

Possible Homo sapiens genes, matched automatically to the figure's text: NOTCH3, NOTCH2, ADAM17, NOTCH1, NOTCH4, ADAM10
